Organism: Bordetella petrii DSM 12804
Source: RegPrecise 3
Regulator type: Transcription factor
Size: 1 genes in 1 operons
Method: comparative genomics reconstruction; positions are relative to the first gene's start codon

Regulated operons:
Operon PF00583
  Site: CATGGCACCAC-(13)-TCTGGTGCTTT-(2)-AGCATGCCACG at -107 (score 13.1)
  PF00583 (Bpet2920): GCN5-related N-acetyltransferase (GNAT) domain

Regulon: PdxW regulon
Biological process: Pyridoxine/pyridoxal homeostasis
Effector: Pyridoxal-5-phosphate
Regulator family: GntR/MocR
Regulator locus tag: Bpet2921
Regulog: PdxW - Alcaligenaceae
